Reaction: N(2)-acetyl-L-citrulline + H(+) + phosphate = carbamoyl phosphate + N(2)-acetyl-L-ornithine
Mass and charge balanced.
Compounds:
- N(2)-acetyl-L-citrulline (MNXM1369110; chebi:58765), C8H14N3O4, charge -1, SMILES CC(=O)N[C@@H](CCCNC(N)=O)C(=O)[O-]
- H(+) (MNXM1; mnx:PROTON), H, charge 1, SMILES [H+]
- phosphate (MNXM9; chebi:43474), HO4P, charge -2, SMILES [H]OP(=O)([O-])[O-]
- carbamoyl phosphate (MNXM138; chebi:58228), CH2NO5P, charge -2, SMILES [H]N([H])C(=O)OP(=O)([O-])[O-]
- N(2)-acetyl-L-ornithine (MNXM817; chebi:57805), C7H14N2O3, charge 0, SMILES CC(=O)N[C@@H](CCC[NH3+])C(=O)[O-]

The same reaction in each source database:
- KEGG: Carbamoyl phosphate + N-Acetylornithine <=> Orthophosphate + N-Acetyl-L-citrulline
- MetaCyc: N-acetyl-L-ornithine + carbamoyl phosphate <=> H+ + N-acetyl-L-citrulline + phosphate
- Rhea: N(2)-acetyl-L-ornithine + carbamoyl phosphate = N(2)-acetyl-L-citrulline + phosphate + H(+)
- ModelSEED: Carbamoylphosphate + N-Acetylornithine = Phosphate + H+ + N-Acetyl-L-citrulline
- VMH: Carbamoyl phosphate + N(2)-acetyl-L-ornithine => hydrogenphosphate + N-Acetyl-L-citrulline

Names: carbamoyl-phosphate:N2-acetyl-L-ornithine carbamoyltransferase; AOTC; AOTCase; N-acetylornithine carbamoyltransferase; N-acetylornithine transcarbamylase; R07245; acetylornithine transcarbamylase; carbamoyl-phosphate:2-N-acetyl-L-ornithine carbamoyltransferase
EC numbers: 2.1.3.9 (N-acetylornithine carbamoyltransferase)
Source identifiers: KEGG R07245, MetaCyc 2.1.3.9-RXN, Rhea 18609, ModelSEED rxn05012, VMH ACOCT
MetaNetX MNXR110930
